Curated lipid reactions of one Mycobacterium tuberculosis H37Rv enzyme (SwissLipids):

1. acetyl ester + H2O => aliphatic alcohol + H+ + acetate (RHEA:12958)
2. H2O + hexanoate ester => aliphatic alcohol + hexanoate + H+ (RHEA:47353)
3. H2O + tetradecanoate ester => tetradecanoate + H+ + aliphatic alcohol (RHEA:47389)

This is Rv0045c (Esterase Rv0045c, I6XU97), Mycobacterium tuberculosis H37Rv.